Text mining of the figure suggests these Homo sapiens genes: HK3, ELF3, CCA1, PRR9

Caption: Hormonal and environmental regulation of leaf senescence. YCCA6 is responsible for the biosynthesis of auxin which inhibits leaf senescence in young leaves. The auxin responsive genes SAUR36, ARF2, and ANT2 inhibit leaf senescence in young leaves. OsCKX11 degrades cytokinins in rice during leaf senescence. Arabidopsis MYB2 regulates plant senescence by affecting the cytokinin homeostasis. Activation of the cytokinin receptor AHK3 (ORE12) significantly delays leaf senescence. DELLA proteins interact with TFs WRKY45 and WRKY6 and suppress leaf senescence. ABA receptor PYL9 functions in response to ABA and actives signaling components including ABF2/3/4, ABI5/EEL and AtNAP to promote leaf senescence. SAG113 and AAO3 are two direct target genes of the AtNAP TF. Ethylene regulates leaf senescence through the EIN2-EIN3-miR164-ORE1 pathway. In addition, ORE1 promotes ethylene synthesis via activating ethylene biosynthesis gene ACS. JA induces leaf senescence via a signaling pathway involving COI1, JAZ proteins, MYC2/3/4 and NAC proteins ANAC019/055/072. SL induces leaf senescence through TFs ORE9/MAX2. WRKY family TFs WRKY28, 46, 55, 75 and the WHIRLY1 protein induce the expression of ICS1 for SA biosynthesis and SA induces S3H and S5H which convert SA to hydroxylated SA. SA induces ROS accumulation via the signaling pathway NPR1-PAD4-EDS1, promoting leaf senescence. Arabidopsis circadian evening complex (EC) negatively regulates JA-induced leaf senescence by suppress the expression of MYC2. PRR9 functions as a positive regulator of leaf senescence by repressing the transcription of miR164 and activating ORE1 expression. CCA1 counteracts leaf senescence by directly activating GLK2 and suppressing ORE1 expression. ELF3 and PhyB delay leaf senescence by suppressing the transcription and protein accumulation of PIF4/PIF5. Moreover, PIF4/PIF5 directly activates expression of EIN3, ABI5 and EEL. TF SOC1 is responsive to light and negatively regulates leaf senescence. Drought induces leaf senescence via activating the ABA signaling pathway. Pathogens induce the expression of WRKY TFs such as WRKY55, promote SA biosynthesis and ROS accumulation, leading to leaf senescence
Paper: Leaf senescence: progression, regulation, and application. Yongfeng Guo, et al. Mol Hortic. 2021;1:5. PMC10509828, F3
Pathway figure: Leaf senescence: progression, regulation, and application
